RHEA:45068: (R)-carnitine + an acyl-CoA = an O-acyl-(R)-carnitine + CoA

Left side:
- (R)-carnitine: CHEBI:16347; formula C7H15NO3, charge 0; SMILES C[N+](C)(C)C[C@H](O)CC(=O)[O-]
- an acyl-CoA [acyl-CoA(4−)]: CHEBI:58342; formula C22H31N7O17P3SR, charge -4; SMILES [1*]C(=O)SCCNC(=O)CCNC(=O)[C@H](O)C(C)(C)COP(=O)([O-])OP(=O)([O-])OC[C@H]1O[C@@H](n2cnc3c(N)ncnc32)[C@H](O)[C@@H]1OP(=O)([O-])[O-]
Right side:
- an O-acyl-(R)-carnitine [O-acyl-L-carnitine]: CHEBI:75659; formula C8H14NO4R, charge 0; SMILES *C(=O)O[C@H](CC(=O)[O-])C[N+](C)(C)C
- CoA [coenzyme A(4−)]: CHEBI:57287; formula C21H32N7O16P3S, charge -4; SMILES CC(C)(COP(=O)([O-])OP(=O)([O-])OC[C@H]1O[C@@H](n2cnc3c(N)ncnc32)[C@H](O)[C@@H]1OP(=O)([O-])[O-])[C@@H](O)C(=O)NCCC(=O)NCCS
Reaction SMILES (left to right): C[N+](C)(C)C[C@H](O)CC(=O)[O-].[1*]C(=O)SCCNC(=O)CCNC(=O)[C@H](O)C(C)(C)COP(=O)([O-])OP(=O)([O-])OC[C@H]1O[C@@H](N2C=NC3=C2N=CN=C3N)[C@H](O)[C@@H]1OP(=O)([O-])[O-]>>*C(=O)O[C@H](CC(=O)[O-])C[N+](C)(C)C.CC(C)(COP(=O)([O-])OP(=O)([O-])OC[C@H]1O[C@@H](N2C=NC3=C2N=CN=C3N)[C@H](O)[C@@H]1OP(=O)([O-])[O-])[C@@H](O)C(=O)NCCC(=O)NCCS
Status: approved, chemically balanced.
General form of 14 reaction(s):
- (R)-carnitine + acetyl-CoA = O-acetyl-(R)-carnitine + CoA (RHEA:21136)
- hexadecanedioyl-CoA + (R)-carnitine = O-hexadecanedioyl-L-carnitine + CoA (RHEA:40283)
- tetradecanoyl-CoA + (R)-carnitine = O-tetradecanoyl-(R)-carnitine + CoA (RHEA:44832)
- (R)-carnitine + octadecanoyl-CoA = O-octadecanoyl-(R)-carnitine + CoA (RHEA:44840)
- (R)-carnitine + (9Z)-octadecenoyl-CoA = O-(9Z)-octadecenoyl-(R)-carnitine + CoA (RHEA:44856)
- 4,8-dimethylnonanoyl-CoA + (R)-carnitine = O-4,8-dimethylnonanoyl-(R)-carnitine + CoA (RHEA:44860)
- propanoyl-CoA + (R)-carnitine = O-propanoyl-(R)-carnitine + CoA (RHEA:44976)
- 3-methylbutanoyl-CoA + (R)-carnitine = O-3-methylbutanoyl-(R)-carnitine + CoA (RHEA:44984)
- 2-methylpropanoyl-CoA + (R)-carnitine = O-isobutanoyl-(R)-carnitine + CoA (RHEA:44988)
- 2-methylbutanoyl-CoA + (R)-carnitine = O-2-methylbutanoyl-(R)-carnitine + CoA (RHEA:44992)
- acetoacetyl-CoA + (R)-carnitine = O-3-oxobutanoyl-(R)-carnitine + CoA (RHEA:44996)
- 2,6-dimethylheptanoyl-CoA + (R)-carnitine = O-2,6-dimethylheptanoyl-(R)-carnitine + CoA (RHEA:45004)
- (5E)-tetradecenoyl-CoA + (R)-carnitine = (5E)-tetradecenoyl-(R)-carnitine + CoA (RHEA:49836)
- a fatty acyl-CoA + (R)-carnitine = a fatty acyl-L-carnitine + CoA (RHEA:78751)
